Pathway: UMP biosynthesis via de novo pathway
Organism: Shigella dysenteriae serotype 1 (strain Sd197)

Class: Pyrimidine metabolism

Sub-pathway: (S)-dihydroorotate from bicarbonate
Step 2 of 3: Aspartate carbamoyltransferase catalytic subunit, gene pyrB (SDY_4264), UniProt Q328U0, EC 2.1.3.2
  carbamoyl phosphate + L-aspartate = N-carbamoyl-L-aspartate + phosphate + H(+) [RHEA:20013]
  Function: Catalyzes the condensation of carbamoyl phosphate and aspartate to form carbamoyl aspartate and inorganic phosphate, the committed step in the de novo pyrimidine nucleotide biosynthesis pathway.
  Evidence for the pathway: by sequence model
Step 3 of 3: Dihydroorotase, gene pyrC (SDY_2091), UniProt Q32ES3, EC 3.5.2.3
  (S)-dihydroorotate + H2O = N-carbamoyl-L-aspartate + H(+) [RHEA:24296]
  Cofactors: Zn(2+)
  Evidence for the pathway: by sequence model

Sub-pathway: orotate from (S)-dihydroorotate (quinone route)
Step 1 of 1: Dihydroorotate dehydrogenase (quinone), gene pyrD (SDY_0918), UniProt Q32HW1, EC 1.3.5.2
  (S)-dihydroorotate + a quinone = orotate + a quinol [RHEA:30187]
  Cofactors: FMN
  Location: Cell membrane; Peripheral membrane protein
  Function: Catalyzes the conversion of dihydroorotate to orotate with quinone as electron acceptor.
  Evidence for the pathway: by sequence model

Sub-pathway: UMP from orotate
Step 1 of 2: Orotate phosphoribosyltransferase, gene pyrE (SDY_4073), UniProt Q329L4, EC 2.4.2.10
  orotidine 5'-phosphate + diphosphate = orotate + 5-phospho-alpha-D-ribose 1-diphosphate [RHEA:10380]
  Cofactors: Mg(2+)
  Function: Catalyzes the transfer of a ribosyl phosphate group from 5-phosphoribose 1-diphosphate to orotate, leading to the formation of orotidine monophosphate (OMP).
  Evidence for the pathway: by sequence model
Step 2 of 2: Orotidine 5'-phosphate decarboxylase, gene pyrF (SDY_1357), UniProt Q32GQ2, EC 4.1.1.23
  orotidine 5'-phosphate + H(+) = UMP + CO2 [RHEA:11596]
  Evidence for the pathway: by sequence model
